Organism: Bacillus subtilis 168
Source: DBTBS 4.1
Positions: relative to the transcription start

Activated targets (8):
Operon sacB-yveBA
  - sacB, levansucrase; levanase (moonlighting): SigA promoter, site TCGCGCGGGTTTGTTACTGATAAAGCAGGCAAGACCTAAAATG at +54:+96, Steinmetz M, et al. (1989): RG DB
  - yveB
  - yveA
Operon sacPA-ywdA
  - sacP, phosphotransferase system (PTS) sucrose-specific enzyme IIBC component: SigA promoter, site ATAAGCGGGATTGTGACTGGTAAAGCAGGCAAGACCTAAAATT at +21:+63, Lepesant JA, et al. (1976): Microbiology-1976, edited by David Schlessinger; pages 58-69: DB, sucrase activity; Debarbouille M, et al. (1990): DB HM, sucrase activity; Arnaud M, et al. (1992): SDM RG DB; Arnaud M, et al. (1996): GS, in-vitro transcription
  - sacA, sucrose-6-phosphate hydrolase
  - ywdA, hypothetical protein
Operon sacXY
  - sacX, negative regulator of SacY: SigA promoter, site TATGGCGGGATTGTGACTGGGCAGGCAGGCAAGACCCAATGAT at +19:+61, Tortosa P, et al. (1995): RG SDM DP
  - sacY, transcriptional antiterminator

Regulon: SacT regulon
SacT binds to the ribonucleic antiterminator (RAT) sequence
Regulator gene: transcriptional antiterminator of sacAP expression
Factor type: BglG/SacY family of transcriptional antiterminators
Consensus sequence: GGNTTGTTACTGNNNAAGCAGGCAAGACC
